One subsystem of iECABU_c1320, a genome-scale metabolic model of Escherichia coli ABU 83972: 7 reactions.

Boundary reactions, cytosol, leaves the system: 5'-deoxyribose; P-Cresol; Oxamate; S-Adenosyl-4-methylthio-2-oxobutanoate; Aminoacetaldehyde; (2R,4S)-2-methyl-2,3,3,4-tetrahydroxytetrahydrofuran.
Boundary reactions, periplasm, leaves the system: 2 3 2'3' Tetrakis beta hydroxymyristoyl D glucosaminyl 1 6 beta D glucosamine 1 4' bisphosphate.

Subsystem: Intracellular demand